N(1),N(11)-diethylnorspermine
Mus musculus, Comparative Toxicogenomics Database, MeSH C059685

Effects on cell and tissue processes:
- N(1),N(11)-diethylnorspermine results in decreased cell population proliferation, in Leukocytes, Cell Line, Tumor (PMID 7656239)
